One subsystem of Curated model of A. baumannii ATCC 19606 (BioModels MODEL2406250008), a genome-scale metabolic model of Acinetobacter baumannii ATCC 19606 = CIP 70.34 = JCM 6841: 7 reactions and 8 genes.

reaction | equation | compartment | EC | gene rule | PMID
Isocitrate:NADP+ oxidoreductase (decarboxylating) | Isocitrate + NADP+ -> NADPH + 2-Oxoglutarate + CO2 + H+ | cytoplasm | 1.1.1.42 | PROKKA_02091 or PROKKA_02093 | -
gamma-L-glutamyl-L-cysteinyl-glycine:spermidine ligase (ADP-forming) | External Spermidine [extracellular] + ATP [cytoplasm] -> Spermidine [cytoplasm] + ADP [cytoplasm] + Orthophosphate [cytoplasm] | several | 6.3.1.8, 6.3.1.9 | - | -
5-Oxo-L-proline amidohydrolase (ATP-hydrolysing) | L-Pyroglutamic acid + 2 H2O + ATP -> ADP + Orthophosphate + L-Glutamate | cytoplasm | 3.5.2.9 | - | -
L-glutamate:L-cysteine gamma-ligase (ADP-forming) | ATP + L-Glutamate + L-Cysteine -> ADP + Orthophosphate + gamma-L-Glutamyl-L-cysteine | cytoplasm | 6.3.2.2 | PROKKA_01266 | -
gamma-L-glutamyl-L-cysteine:glycine ligase (ADP-forming) | ATP + gamma-L-Glutamyl-L-cysteine + Glycine -> ADP + Orthophosphate + Glutathione | cytoplasm | 6.3.2.3 | PROKKA_01237 | -
Glutathione gamma-glutamylaminopeptidase | Glutathione + H2O -> Cys-Gly + L-Glutamate | cytoplasm | 2.3.2.2 | PROKKA_00137 | -
L-Cysteinylglycine dipeptidase | Cys-Gly + H2O -> L-Cysteine + Glycine | cytoplasm | 3.4.11.1, 3.4.11.2, 3.4.11.23, 3.4.13.- | PROKKA_02550 or PROKKA_00895 or PROKKA_02353 | -

Genes: PROKKA_02091, PROKKA_02093, PROKKA_00137, PROKKA_01237, PROKKA_01266, PROKKA_02550, PROKKA_00895, PROKKA_02353

Subsystem: Glutathione metabolism